ethyl 2-(4-chlorophenyl)-5-(2-furyl)-4-oxzoleacetate
Homo sapiens, Comparative Toxicogenomics Database, MeSH C052488

Interactions in context:
- UGT1A1 protein results in increased glucuronidation of ethyl 2-(4-chlorophenyl)-5-(2-furyl)-4-oxzoleacetate (PMID 15988124)
- UGT1A3 protein results in increased glucuronidation of ethyl 2-(4-chlorophenyl)-5-(2-furyl)-4-oxzoleacetate (PMID 15988124)
- UGT1A7 protein results in increased glucuronidation of ethyl 2-(4-chlorophenyl)-5-(2-furyl)-4-oxzoleacetate (PMID 15988124)
- UGT1A9 protein results in increased glucuronidation of ethyl 2-(4-chlorophenyl)-5-(2-furyl)-4-oxzoleacetate (PMID 15988124)
- UGT2B7 protein results in increased glucuronidation of ethyl 2-(4-chlorophenyl)-5-(2-furyl)-4-oxzoleacetate (PMID 15988124)
